Pathway figure: Parallels between the Developing Vascular and Neural Systems: Signaling Pathways and Future Perspectives for Regenerative Medicine
Paper: Parallels between the Developing Vascular and Neural Systems: Signaling Pathways and Future Perspectives for Regenerative Medicine. Idoia Elorza Ridaura, et al. Adv Sci (Weinh). 2021 Dec;8(23):2101837. PMC8655224, F2
Candidate Mus musculus genes, from OCR of the figure and alias matching: Bmp10, Angpt2, Smad1, Nrp, Bmp7

Caption: Cellular structure and behavior of tip cells and growth cones. A) Tip cells guide developing vascular cells, and are essential for the formation of blood vessels. a) Tip and stalk cells expressed different markers. Among others, VEGFR2, DLL4, and PDGF‐B can be found on tip cells, while Alk1/5, several SMADs, and BMP9/10 are associated to stalk cells. b) Molecular pathways at play in tip cell selection and maintenance of tip and stalk cell identity are known to involve hypoxia, and signaling molecules such as VE‐cadherins, VEGFR2, Notch, and BMPs. However, the complete pathway is still unclear. B) Growth cones guide developing axons. As opposed to tip cells which are separate from stalk cells, growth cones are an integral part of the developing neuron. c) Their structure consists of three parts. The P‐domain contains filopodia and lamellipodia, which respectively contribute to environment recognition and movement. The C‐domain contains organelles and a dense microtubule array. The T‐region is located between the previous two and contains myosin contractile structures, which regulate both actin and microtubules. Growth cones determine the direction in which neurons develop. They do so by sensing guidance molecules, which can either repel or attract them. Such cues are respectively known as d) chemorepulsive or e) chemoattractant. A few guidance molecules’ pathway of action has been elucidated, which involve CRMP2, ADF, and Cofilin, NCAM, RET, and GFRα1. Finally, some molecules are known to be involved in growth cone guidance, but their effect is still unclear. These include Netrins and BMP7.
